Pathway figure: Apoptosis and Epithelial Injury in the Lungs
Paper: Apoptosis and Epithelial Injury in the Lungs. Thomas R. Martin, et al. Proc Am Thorac Soc. 2005 Oct;2(3):214-220. PMC2713319, F3
Candidate Homo sapiens genes, from OCR of the figure and alias matching: TLR4, FAS, CD14, FADD, MYD88, IL1B

Caption: Interactions between the Fas-dependent apoptosis pathway and the TLR4 pathway that mediates cellular activation in response to bacterial lipopolysaccharide. FADD, Fas-associated death domain protein. The FADD protein shuttles back and forth between the Fas intracellular tail, where it promotes apoptosis, and the TLR4 adaptor protein, MyD88, where it antagonizes TLR4-dependent signaling.
